One subsystem of Pseudomonas aeruginosa UCBPP-PA14 (BioModels MODEL2106110001), a genome-scale metabolic model of Pseudomonas aeruginosa UCBPP-PA14: 1 reaction and 3 genes.

- Glycine <=> CO2 + 4 H+ + HCN in the cytosol. hydrogen cyanide synthase (EC 1.4.99.5), encoded by hcnA [PA14_36330] and hcnB [PA14_36320] and hcnC [PA14_36310]. *JAB 01/15/15 - virulence related enzyme (PGD), glycine dehydrogenase variant

Subsystem: Cyanoamino acid metabolism